Fatty acid degradation
KEGG reference pathway map00071
Class: Metabolism > Lipid metabolism

## beta-Oxidation (module M00087)
Step 1: Palmitoyl-CoA => trans-Hexadec-2-enoyl-CoA. Reaction R01279: Palmitoyl-CoA + FAD <=> trans-Hexadec-2-enoyl-CoA + FADH2 [EC 1.3.3.6, 1.3.8.7, 1.3.8.8, 1.3.8.9, 1.3.99.-]. Catalysed by acyl-CoA oxidase (ACOX1_3, POX1, K00232); acyl-CoA dehydrogenase (ACADM, acd, K00249); long-chain-acyl-CoA dehydrogenase (ACADL, K00255); acyl-CoA dehydrogenase (fadE, K06445); very long chain acyl-CoA dehydrogenase (ACADVL, K09479). Genes: human ACOX1, ACOX3, ACADM, ACADL, ACADVL; budding yeast POX1; Arabidopsis ACX3, ACX6, ACX5, AT3G06690, ACX4, ACX1, ACX2, IBR3; E. coli fadE.
Step 2: trans-Hexadec-2-enoyl-CoA <=> (S)-3-Hydroxyhexadecanoyl-CoA. Reaction R04738: (S)-3-Hydroxyhexadecanoyl-CoA <=> trans-Hexadec-2-enoyl-CoA + H2O [EC 4.2.1.17, 4.2.1.74]. Catalysed by enoyl-CoA hydratase (paaF, echA, K01692); 3-hydroxyacyl-CoA dehydrogenase / enoyl-CoA hydratase / 3-hydroxybutyryl-CoA epimerase (fadJ, K01782); 3-hydroxyacyl-CoA dehydrogenase / enoyl-CoA hydratase / 3-hydroxybutyryl-CoA epimerase / enoyl-CoA isomerase (fadB, K01825); enoyl-CoA hydratase (ECHS1, K07511); enoyl-CoA hydratase / 3-hydroxyacyl-CoA dehydrogenase / 3,2-trans-enoyl-CoA isomerase (EHHADH, K07514); enoyl-CoA hydratase / long-chain 3-hydroxyacyl-CoA dehydrogenase (HADHA, K07515); enoyl-CoA hydratase/3-hydroxyacyl-CoA dehydrogenase (MFP2, K10527); enoyl-CoA hydratase (fadB, K13767). Genes: human ECHS1, EHHADH, HADHA; Arabidopsis ECHIA, MFP2, AIM1; E. coli paaF, fadJ, fadB.
Step 3: (S)-3-Hydroxyhexadecanoyl-CoA <=> 3-Oxopalmitoyl-CoA. Reaction R04737: (S)-3-Hydroxyhexadecanoyl-CoA + NAD+ <=> 3-Oxopalmitoyl-CoA + NADH + H+ [EC 1.1.1.211, 1.1.1.35]. Catalysed by 3-hydroxyacyl-CoA dehydrogenase (HADH, K00022); 3-hydroxyacyl-CoA dehydrogenase / enoyl-CoA hydratase / 3-hydroxybutyryl-CoA epimerase (fadJ, K01782); 3-hydroxyacyl-CoA dehydrogenase / enoyl-CoA hydratase / 3-hydroxybutyryl-CoA epimerase / enoyl-CoA isomerase (fadB, K01825); enoyl-CoA hydratase / 3-hydroxyacyl-CoA dehydrogenase / 3,2-trans-enoyl-CoA isomerase (EHHADH, K07514); enoyl-CoA hydratase / long-chain 3-hydroxyacyl-CoA dehydrogenase (HADHA, K07515); 3-hydroxyacyl-CoA dehydrogenase (fadN, K07516); enoyl-CoA hydratase/3-hydroxyacyl-CoA dehydrogenase (MFP2, K10527). Genes: human HADH, EHHADH, HADHA; Arabidopsis MFP2, AIM1; E. coli fadJ, fadB.
Step 4: 3-Oxopalmitoyl-CoA <=> Tetradecanoyl-CoA + Acetyl-CoA. Reaction R03991: Tetradecanoyl-CoA + Acetyl-CoA <=> CoA + 3-Oxopalmitoyl-CoA [EC 2.3.1.155, 2.3.1.16]. Catalysed by acetyl-CoA acyltransferase (fadA, fadI, K00632); acetyl-CoA acyltransferase 2 (ACAA2, K07508); acetyl-CoA acyltransferase (HADHB, K07509); acetyl-CoA acyltransferase 1 (ACAA1, POT1, K07513). Genes: human ACAA2, HADHB, ACAA1; budding yeast POT1; Arabidopsis PKT4, PKT3, KAT5; E. coli fadI, fadA.
Step 5: Tetradecanoyl-CoA => trans-Tetradec-2-enoyl-CoA. Reaction R03990: Tetradecanoyl-CoA + FAD <=> trans-Tetradec-2-enoyl-CoA + FADH2 [EC 1.3.3.6, 1.3.8.7, 1.3.8.8, 1.3.8.9, 1.3.99.-]. Catalysed by acyl-CoA oxidase (ACOX1_3, POX1, K00232); acyl-CoA dehydrogenase (ACADM, acd, K00249); long-chain-acyl-CoA dehydrogenase (ACADL, K00255); acyl-CoA dehydrogenase (fadE, K06445); very long chain acyl-CoA dehydrogenase (ACADVL, K09479). Genes: human ACOX1, ACOX3, ACADM, ACADL, ACADVL; budding yeast POX1; Arabidopsis ACX3, ACX6, ACX5, AT3G06690, ACX4, ACX1, ACX2, IBR3; E. coli fadE.
Step 6: trans-Tetradec-2-enoyl-CoA <=> (S)-3-Hydroxytetradecanoyl-CoA. Reaction R04740: (S)-3-Hydroxytetradecanoyl-CoA <=> trans-Tetradec-2-enoyl-CoA + H2O [EC 4.2.1.17, 4.2.1.74]. Catalysed by enoyl-CoA hydratase (paaF, echA, K01692); 3-hydroxyacyl-CoA dehydrogenase / enoyl-CoA hydratase / 3-hydroxybutyryl-CoA epimerase (fadJ, K01782); 3-hydroxyacyl-CoA dehydrogenase / enoyl-CoA hydratase / 3-hydroxybutyryl-CoA epimerase / enoyl-CoA isomerase (fadB, K01825); enoyl-CoA hydratase (ECHS1, K07511); enoyl-CoA hydratase / 3-hydroxyacyl-CoA dehydrogenase / 3,2-trans-enoyl-CoA isomerase (EHHADH, K07514); enoyl-CoA hydratase / long-chain 3-hydroxyacyl-CoA dehydrogenase (HADHA, K07515); enoyl-CoA hydratase/3-hydroxyacyl-CoA dehydrogenase (MFP2, K10527); enoyl-CoA hydratase (fadB, K13767). Genes: human ECHS1, EHHADH, HADHA; Arabidopsis ECHIA, MFP2, AIM1; E. coli paaF, fadJ, fadB.
Step 7: (S)-3-Hydroxytetradecanoyl-CoA <=> 3-Oxotetradecanoyl-CoA. Reaction R04739: (S)-3-Hydroxytetradecanoyl-CoA + NAD+ <=> 3-Oxotetradecanoyl-CoA + NADH [EC 1.1.1.211, 1.1.1.35]. Catalysed by 3-hydroxyacyl-CoA dehydrogenase (HADH, K00022); 3-hydroxyacyl-CoA dehydrogenase / enoyl-CoA hydratase / 3-hydroxybutyryl-CoA epimerase (fadJ, K01782); 3-hydroxyacyl-CoA dehydrogenase / enoyl-CoA hydratase / 3-hydroxybutyryl-CoA epimerase / enoyl-CoA isomerase (fadB, K01825); enoyl-CoA hydratase / 3-hydroxyacyl-CoA dehydrogenase / 3,2-trans-enoyl-CoA isomerase (EHHADH, K07514); enoyl-CoA hydratase / long-chain 3-hydroxyacyl-CoA dehydrogenase (HADHA, K07515); 3-hydroxyacyl-CoA dehydrogenase (fadN, K07516); enoyl-CoA hydratase/3-hydroxyacyl-CoA dehydrogenase (MFP2, K10527). Genes: human HADH, EHHADH, HADHA; Arabidopsis MFP2, AIM1; E. coli fadJ, fadB.
Step 8: 3-Oxotetradecanoyl-CoA <=> Lauroyl-CoA + Acetyl-CoA. Reaction R03858: Lauroyl-CoA + Acetyl-CoA <=> CoA + 3-Oxotetradecanoyl-CoA [EC 2.3.1.16]. Catalysed by acetyl-CoA acyltransferase (fadA, fadI, K00632); acetyl-CoA acyltransferase 2 (ACAA2, K07508); acetyl-CoA acyltransferase (HADHB, K07509); acetyl-CoA acyltransferase 1 (ACAA1, POT1, K07513). Genes: human ACAA2, HADHB, ACAA1; budding yeast POT1; Arabidopsis PKT4, PKT3, KAT5; E. coli fadI, fadA.
Step 9: Lauroyl-CoA => 2-trans-Dodecenoyl-CoA. Reaction R03857: Lauroyl-CoA + FAD <=> 2-trans-Dodecenoyl-CoA + FADH2 [EC 1.3.3.6, 1.3.8.7, 1.3.8.8, 1.3.99.-]. Catalysed by acyl-CoA oxidase (ACOX1_3, POX1, K00232); acyl-CoA dehydrogenase (ACADM, acd, K00249); long-chain-acyl-CoA dehydrogenase (ACADL, K00255); acyl-CoA dehydrogenase (fadE, K06445). Genes: human ACOX1, ACOX3, ACADM, ACADL; budding yeast POX1; Arabidopsis ACX3, ACX6, ACX5, AT3G06690, ACX4, ACX1, ACX2, IBR3; E. coli fadE.
Step 10: 2-trans-Dodecenoyl-CoA <=> (S)-3-Hydroxydodecanoyl-CoA. Reaction R04170: (S)-3-Hydroxydodecanoyl-CoA <=> 2-trans-Dodecenoyl-CoA + H2O [EC 4.2.1.17, 4.2.1.74]. Catalysed by enoyl-CoA hydratase (paaF, echA, K01692); 3-hydroxyacyl-CoA dehydrogenase / enoyl-CoA hydratase / 3-hydroxybutyryl-CoA epimerase (fadJ, K01782); 3-hydroxyacyl-CoA dehydrogenase / enoyl-CoA hydratase / 3-hydroxybutyryl-CoA epimerase / enoyl-CoA isomerase (fadB, K01825); enoyl-CoA hydratase (ECHS1, K07511); enoyl-CoA hydratase / 3-hydroxyacyl-CoA dehydrogenase / 3,2-trans-enoyl-CoA isomerase (EHHADH, K07514); enoyl-CoA hydratase / long-chain 3-hydroxyacyl-CoA dehydrogenase (HADHA, K07515); enoyl-CoA hydratase/3-hydroxyacyl-CoA dehydrogenase (MFP2, K10527); enoyl-CoA hydratase (fadB, K13767). Genes: human ECHS1, EHHADH, HADHA; Arabidopsis ECHIA, MFP2, AIM1; E. coli paaF, fadJ, fadB.
Step 11: (S)-3-Hydroxydodecanoyl-CoA <=> 3-Oxododecanoyl-CoA. Reaction R04741: (S)-3-Hydroxydodecanoyl-CoA + NAD+ <=> 3-Oxododecanoyl-CoA + NADH + H+ [EC 1.1.1.211, 1.1.1.35]. Catalysed by 3-hydroxyacyl-CoA dehydrogenase (HADH, K00022); 3-hydroxyacyl-CoA dehydrogenase / enoyl-CoA hydratase / 3-hydroxybutyryl-CoA epimerase (fadJ, K01782); 3-hydroxyacyl-CoA dehydrogenase / enoyl-CoA hydratase / 3-hydroxybutyryl-CoA epimerase / enoyl-CoA isomerase (fadB, K01825); enoyl-CoA hydratase / 3-hydroxyacyl-CoA dehydrogenase / 3,2-trans-enoyl-CoA isomerase (EHHADH, K07514); enoyl-CoA hydratase / long-chain 3-hydroxyacyl-CoA dehydrogenase (HADHA, K07515); 3-hydroxyacyl-CoA dehydrogenase (fadN, K07516); enoyl-CoA hydratase/3-hydroxyacyl-CoA dehydrogenase (MFP2, K10527). Genes: human HADH, EHHADH, HADHA; Arabidopsis MFP2, AIM1; E. coli fadJ, fadB.
Step 12: 3-Oxododecanoyl-CoA <=> Decanoyl-CoA + Acetyl-CoA. Reaction R04742: Decanoyl-CoA + Acetyl-CoA <=> CoA + 3-Oxododecanoyl-CoA [EC 2.3.1.16]. Catalysed by acetyl-CoA acyltransferase (fadA, fadI, K00632); acetyl-CoA acyltransferase 2 (ACAA2, K07508); acetyl-CoA acyltransferase (HADHB, K07509); acetyl-CoA acyltransferase 1 (ACAA1, POT1, K07513). Genes: human ACAA2, HADHB, ACAA1; budding yeast POT1; Arabidopsis PKT4, PKT3, KAT5; E. coli fadI, fadA.
Step 13: Decanoyl-CoA => trans-Dec-2-enoyl-CoA. Reaction R04754: Decanoyl-CoA + FAD <=> trans-Dec-2-enoyl-CoA + FADH2 [EC 1.3.3.6, 1.3.8.7, 1.3.8.8, 1.3.99.-]. Catalysed by acyl-CoA oxidase (ACOX1_3, POX1, K00232); acyl-CoA dehydrogenase (ACADM, acd, K00249); long-chain-acyl-CoA dehydrogenase (ACADL, K00255); acyl-CoA dehydrogenase (fadE, K06445). Genes: human ACOX1, ACOX3, ACADM, ACADL; budding yeast POX1; Arabidopsis ACX3, ACX6, ACX5, AT3G06690, ACX4, ACX1, ACX2, IBR3; E. coli fadE.
Step 14: trans-Dec-2-enoyl-CoA <=> (S)-Hydroxydecanoyl-CoA. Reaction R04744: (S)-Hydroxydecanoyl-CoA <=> trans-Dec-2-enoyl-CoA + H2O [EC 4.2.1.17, 4.2.1.74]. Catalysed by enoyl-CoA hydratase (paaF, echA, K01692); 3-hydroxyacyl-CoA dehydrogenase / enoyl-CoA hydratase / 3-hydroxybutyryl-CoA epimerase (fadJ, K01782); 3-hydroxyacyl-CoA dehydrogenase / enoyl-CoA hydratase / 3-hydroxybutyryl-CoA epimerase / enoyl-CoA isomerase (fadB, K01825); enoyl-CoA hydratase (ECHS1, K07511); enoyl-CoA hydratase / 3-hydroxyacyl-CoA dehydrogenase / 3,2-trans-enoyl-CoA isomerase (EHHADH, K07514); enoyl-CoA hydratase / long-chain 3-hydroxyacyl-CoA dehydrogenase (HADHA, K07515); enoyl-CoA hydratase/3-hydroxyacyl-CoA dehydrogenase (MFP2, K10527); enoyl-CoA hydratase (fadB, K13767). Genes: human ECHS1, EHHADH, HADHA; Arabidopsis ECHIA, MFP2, AIM1; E. coli paaF, fadJ, fadB.
Step 15: (S)-Hydroxydecanoyl-CoA <=> 3-Oxodecanoyl-CoA. Reaction R04743: (S)-Hydroxydecanoyl-CoA + NAD+ <=> 3-Oxodecanoyl-CoA + NADH + H+ [EC 1.1.1.211, 1.1.1.35]. Catalysed by 3-hydroxyacyl-CoA dehydrogenase (HADH, K00022); enoyl-CoA hydratase / 3-hydroxyacyl-CoA dehydrogenase / 3,2-trans-enoyl-CoA isomerase (EHHADH, K07514); enoyl-CoA hydratase / long-chain 3-hydroxyacyl-CoA dehydrogenase (HADHA, K07515); 3-hydroxyacyl-CoA dehydrogenase (fadN, K07516); enoyl-CoA hydratase/3-hydroxyacyl-CoA dehydrogenase (MFP2, K10527). Genes: human HADH, EHHADH, HADHA; Arabidopsis MFP2, AIM1.
Step 16: 3-Oxodecanoyl-CoA <=> Octanoyl-CoA + Acetyl-CoA. Reaction R03778: Octanoyl-CoA + Acetyl-CoA <=> CoA + 3-Oxodecanoyl-CoA [EC 2.3.1.16]. Catalysed by acetyl-CoA acyltransferase (fadA, fadI, K00632); acetyl-CoA acyltransferase 2 (ACAA2, K07508); acetyl-CoA acyltransferase (HADHB, K07509); acetyl-CoA acyltransferase 1 (ACAA1, POT1, K07513). Genes: human ACAA2, HADHB, ACAA1; budding yeast POT1; Arabidopsis PKT4, PKT3, KAT5; E. coli fadI, fadA.
Step 17: Octanoyl-CoA => trans-Oct-2-enoyl-CoA. Reaction R03777: Octanoyl-CoA + FAD <=> trans-Oct-2-enoyl-CoA + FADH2 [EC 1.3.3.6, 1.3.8.7, 1.3.8.8, 1.3.99.-]. Catalysed by acyl-CoA oxidase (ACOX1_3, POX1, K00232); acyl-CoA dehydrogenase (ACADM, acd, K00249); long-chain-acyl-CoA dehydrogenase (ACADL, K00255); acyl-CoA dehydrogenase (fadE, K06445). Genes: human ACOX1, ACOX3, ACADM, ACADL; budding yeast POX1; Arabidopsis ACX3, ACX6, ACX5, AT3G06690, ACX4, ACX1, ACX2, IBR3; E. coli fadE.
Step 18: trans-Oct-2-enoyl-CoA <=> (S)-3-Hydroxyoctanoyl-CoA. Reaction R04746: (S)-3-Hydroxyoctanoyl-CoA <=> trans-Oct-2-enoyl-CoA + H2O [EC 4.2.1.17, 4.2.1.74]. Catalysed by enoyl-CoA hydratase (paaF, echA, K01692); 3-hydroxyacyl-CoA dehydrogenase / enoyl-CoA hydratase / 3-hydroxybutyryl-CoA epimerase (fadJ, K01782); 3-hydroxyacyl-CoA dehydrogenase / enoyl-CoA hydratase / 3-hydroxybutyryl-CoA epimerase / enoyl-CoA isomerase (fadB, K01825); enoyl-CoA hydratase (ECHS1, K07511); enoyl-CoA hydratase / 3-hydroxyacyl-CoA dehydrogenase / 3,2-trans-enoyl-CoA isomerase (EHHADH, K07514); enoyl-CoA hydratase / long-chain 3-hydroxyacyl-CoA dehydrogenase (HADHA, K07515); enoyl-CoA hydratase/3-hydroxyacyl-CoA dehydrogenase (MFP2, K10527); enoyl-CoA hydratase (fadB, K13767). Genes: human ECHS1, EHHADH, HADHA; Arabidopsis ECHIA, MFP2, AIM1; E. coli paaF, fadJ, fadB.
Step 19: (S)-3-Hydroxyoctanoyl-CoA <=> 3-Oxooctanoyl-CoA. Reaction R04745: (S)-3-Hydroxyoctanoyl-CoA + NAD+ <=> 3-Oxooctanoyl-CoA + NADH + H+ [EC 1.1.1.211, 1.1.1.35]. Catalysed by 3-hydroxyacyl-CoA dehydrogenase (HADH, K00022); 3-hydroxyacyl-CoA dehydrogenase / enoyl-CoA hydratase / 3-hydroxybutyryl-CoA epimerase (fadJ, K01782); 3-hydroxyacyl-CoA dehydrogenase / enoyl-CoA hydratase / 3-hydroxybutyryl-CoA epimerase / enoyl-CoA isomerase (fadB, K01825); enoyl-CoA hydratase / 3-hydroxyacyl-CoA dehydrogenase / 3,2-trans-enoyl-CoA isomerase (EHHADH, K07514); enoyl-CoA hydratase / long-chain 3-hydroxyacyl-CoA dehydrogenase (HADHA, K07515); 3-hydroxyacyl-CoA dehydrogenase (fadN, K07516); enoyl-CoA hydratase/3-hydroxyacyl-CoA dehydrogenase (MFP2, K10527). Genes: human HADH, EHHADH, HADHA; Arabidopsis MFP2, AIM1; E. coli fadJ, fadB.
Step 20: 3-Oxooctanoyl-CoA <=> Hexanoyl-CoA + Acetyl-CoA. Reaction R04747: Hexanoyl-CoA + Acetyl-CoA <=> CoA + 3-Oxooctanoyl-CoA [EC 2.3.1.16]. Catalysed by acetyl-CoA acyltransferase (fadA, fadI, K00632); acetyl-CoA acyltransferase 2 (ACAA2, K07508); acetyl-CoA acyltransferase (HADHB, K07509); acetyl-CoA acyltransferase 1 (ACAA1, POT1, K07513). Genes: human ACAA2, HADHB, ACAA1; budding yeast POT1; Arabidopsis PKT4, PKT3, KAT5; E. coli fadI, fadA.
Step 21: Hexanoyl-CoA => trans-Hex-2-enoyl-CoA. Reaction R04751: Hexanoyl-CoA + FAD <=> trans-Hex-2-enoyl-CoA + FADH2 [EC 1.3.3.6, 1.3.8.1, 1.3.8.5, 1.3.8.7, 1.3.8.8, 1.3.99.-]. Catalysed by acyl-CoA oxidase (ACOX1_3, POX1, K00232); butyryl-CoA dehydrogenase (ACADS, bcd, K00248); acyl-CoA dehydrogenase (ACADM, acd, K00249); long-chain-acyl-CoA dehydrogenase (ACADL, K00255); acyl-CoA dehydrogenase (fadE, K06445); short-chain 2-methylacyl-CoA dehydrogenase (ACADSB, K09478). Genes: human ACOX1, ACOX3, ACADS, ACADM, ACADL, ACADSB; budding yeast POX1; Arabidopsis ACX3, ACX6, ACX5, AT3G06690, ACX4, ACX1, ACX2, IBR3; E. coli fadE.
Step 22: trans-Hex-2-enoyl-CoA <=> (S)-Hydroxyhexanoyl-CoA. Reaction R04749: (S)-Hydroxyhexanoyl-CoA <=> trans-Hex-2-enoyl-CoA + H2O [EC 4.2.1.17, 4.2.1.74]. Catalysed by enoyl-CoA hydratase (paaF, echA, K01692); 3-hydroxyacyl-CoA dehydrogenase / enoyl-CoA hydratase / 3-hydroxybutyryl-CoA epimerase (fadJ, K01782); 3-hydroxyacyl-CoA dehydrogenase / enoyl-CoA hydratase / 3-hydroxybutyryl-CoA epimerase / enoyl-CoA isomerase (fadB, K01825); enoyl-CoA hydratase (ECHS1, K07511); enoyl-CoA hydratase / 3-hydroxyacyl-CoA dehydrogenase / 3,2-trans-enoyl-CoA isomerase (EHHADH, K07514); enoyl-CoA hydratase / long-chain 3-hydroxyacyl-CoA dehydrogenase (HADHA, K07515); enoyl-CoA hydratase/3-hydroxyacyl-CoA dehydrogenase (MFP2, K10527). Genes: human ECHS1, EHHADH, HADHA; Arabidopsis ECHIA, MFP2, AIM1; E. coli paaF, fadJ, fadB.
Step 23: (S)-Hydroxyhexanoyl-CoA <=> 3-Oxohexanoyl-CoA. Reaction R04748: (S)-Hydroxyhexanoyl-CoA + NAD+ <=> 3-Oxohexanoyl-CoA + NADH + H+ [EC 1.1.1.211, 1.1.1.35]. Catalysed by 3-hydroxyacyl-CoA dehydrogenase (HADH, K00022); 3-hydroxyacyl-CoA dehydrogenase / enoyl-CoA hydratase / 3-hydroxybutyryl-CoA epimerase (fadJ, K01782); 3-hydroxyacyl-CoA dehydrogenase / enoyl-CoA hydratase / 3-hydroxybutyryl-CoA epimerase / enoyl-CoA isomerase (fadB, K01825); enoyl-CoA hydratase / 3-hydroxyacyl-CoA dehydrogenase / 3,2-trans-enoyl-CoA isomerase (EHHADH, K07514); enoyl-CoA hydratase / long-chain 3-hydroxyacyl-CoA dehydrogenase (HADHA, K07515); 3-hydroxyacyl-CoA dehydrogenase (fadN, K07516); enoyl-CoA hydratase/3-hydroxyacyl-CoA dehydrogenase (MFP2, K10527). Genes: human HADH, EHHADH, HADHA; Arabidopsis MFP2, AIM1; E. coli fadJ, fadB.
Step 24: 3-Oxohexanoyl-CoA <=> Butanoyl-CoA + Acetyl-CoA. Reaction R01177: Acetyl-CoA + Butanoyl-CoA <=> CoA + 3-Oxohexanoyl-CoA [EC 2.3.1.16, 2.3.1.9]. Catalysed by acetyl-CoA C-acetyltransferase (ACAT, atoB, K00626); acetyl-CoA acyltransferase (fadA, fadI, K00632); acetyl-CoA acyltransferase 2 (ACAA2, K07508); acetyl-CoA acyltransferase (HADHB, K07509); acetyl-CoA acyltransferase 1 (ACAA1, POT1, K07513). Genes: human ACAT1, ACAT2, ACAA2, HADHB, ACAA1; budding yeast ERG10, POT1; Arabidopsis AACT1, ACAT2, PKT4, PKT3, KAT5; E. coli atoB, yqeF, fadI, fadA.
Step 25: Butanoyl-CoA => Crotonoyl-CoA. Reaction R01175: Butanoyl-CoA + FAD <=> FADH2 + Crotonoyl-CoA [EC 1.3.3.6, 1.3.8.1, 1.3.8.7, 1.3.99.-]. Catalysed by acyl-CoA oxidase (ACOX1_3, POX1, K00232); butyryl-CoA dehydrogenase (ACADS, bcd, K00248); acyl-CoA dehydrogenase (ACADM, acd, K00249); acyl-CoA dehydrogenase (fadE, K06445); short-chain 2-methylacyl-CoA dehydrogenase (ACADSB, K09478). Genes: human ACOX1, ACOX3, ACADS, ACADM, ACADSB; budding yeast POX1; Arabidopsis ACX3, ACX6, ACX5, AT3G06690, ACX4, ACX1, ACX2, IBR3; E. coli fadE.
Step 26: Crotonoyl-CoA <=> (S)-3-Hydroxybutanoyl-CoA. Reaction R03026: (S)-3-Hydroxybutanoyl-CoA <=> Crotonoyl-CoA + H2O [EC 4.2.1.150, 4.2.1.17]. Catalysed by enoyl-CoA hydratase (paaF, echA, K01692); 3-hydroxyacyl-CoA dehydrogenase / enoyl-CoA hydratase / 3-hydroxybutyryl-CoA epimerase (fadJ, K01782); 3-hydroxyacyl-CoA dehydrogenase / enoyl-CoA hydratase / 3-hydroxybutyryl-CoA epimerase / enoyl-CoA isomerase (fadB, K01825); enoyl-CoA hydratase (ECHS1, K07511); enoyl-CoA hydratase / 3-hydroxyacyl-CoA dehydrogenase / 3,2-trans-enoyl-CoA isomerase (EHHADH, K07514); enoyl-CoA hydratase / long-chain 3-hydroxyacyl-CoA dehydrogenase (HADHA, K07515); enoyl-CoA hydratase/3-hydroxyacyl-CoA dehydrogenase (MFP2, K10527); enoyl-CoA hydratase (fadB, K13767). Genes: human ECHS1, EHHADH, HADHA; Arabidopsis ECHIA, MFP2, AIM1; E. coli paaF, fadJ, fadB.
Step 27: (S)-3-Hydroxybutanoyl-CoA <=> Acetoacetyl-CoA. Reaction R01975: (S)-3-Hydroxybutanoyl-CoA + NAD+ <=> Acetoacetyl-CoA + NADH + H+ [EC 1.1.1.35]. Catalysed by 3-hydroxyacyl-CoA dehydrogenase (HADH, K00022); 3-hydroxyacyl-CoA dehydrogenase / enoyl-CoA hydratase / 3-hydroxybutyryl-CoA epimerase (fadJ, K01782); 3-hydroxyacyl-CoA dehydrogenase / enoyl-CoA hydratase / 3-hydroxybutyryl-CoA epimerase / enoyl-CoA isomerase (fadB, K01825); enoyl-CoA hydratase / 3-hydroxyacyl-CoA dehydrogenase / 3,2-trans-enoyl-CoA isomerase (EHHADH, K07514); 3-hydroxyacyl-CoA dehydrogenase (fadN, K07516); enoyl-CoA hydratase/3-hydroxyacyl-CoA dehydrogenase (MFP2, K10527). Genes: human HADH, EHHADH; Arabidopsis MFP2, AIM1; E. coli fadJ, fadB.
Step 28: Acetoacetyl-CoA <=> Acetyl-CoA. Reaction R00238: 2 Acetyl-CoA <=> CoA + Acetoacetyl-CoA [EC 2.3.1.16, 2.3.1.9]. Catalysed by acetyl-CoA C-acetyltransferase (ACAT, atoB, K00626); acetyl-CoA acyltransferase (fadA, fadI, K00632); acetyl-CoA acyltransferase 2 (ACAA2, K07508); acetyl-CoA acyltransferase (HADHB, K07509); acetyl-CoA acyltransferase 1 (ACAA1, POT1, K07513). Genes: human ACAT1, ACAT2, ACAA2, HADHB, ACAA1; budding yeast ERG10, POT1; Arabidopsis AACT1, ACAT2, PKT4, PKT3, KAT5; E. coli atoB, yqeF, fadI, fadA.

## beta-Oxidation, acyl-CoA synthesis (module M00086)
Step 1: Hexadecanoic acid <=> Palmitoyl-CoA. Reaction R01280: ATP + Hexadecanoic acid + CoA <=> AMP + Palmitoyl-CoA + Diphosphate [EC 6.2.1.3]. Catalysed by long-chain-fatty-acid---CoA ligase (ACSL, fadD, K01897); long-chain-fatty-acid---CoA ligase (ACSBG, K15013); long-chain-fatty-acid---CoA ligase (fadD13, K28161). Genes: human ACSL1, ACSL3, ACSL4, ACSL6, ACSL5, ACSBG1, ACSBG2; budding yeast FAA2, FAA3, FAA4, FAA1; Arabidopsis LACS2, LACS3, LACS9, LACS8, LACS1, LACS6, AAE16, AT4G11030, AAE15, LACS4, LACS7; E. coli fadD.

## Further reactions
- Reaction R03276: (S)-3-Hydroxybutanoyl-CoA <=> (R)-3-Hydroxybutanoyl-CoA [EC 5.1.2.3]. Catalysed by 3-hydroxyacyl-CoA dehydrogenase / enoyl-CoA hydratase / 3-hydroxybutyryl-CoA epimerase (fadJ, K01782); 3-hydroxyacyl-CoA dehydrogenase / enoyl-CoA hydratase / 3-hydroxybutyryl-CoA epimerase / enoyl-CoA isomerase (fadB, K01825). Genes: E. coli fadJ, fadB.
- Acyl-carrier protein + Long-chain fatty acid <=> Long-chain acyl-[acyl-carrier protein]. Reaction R01406: ATP + Long-chain fatty acid + Acyl-carrier protein <=> AMP + Diphosphate + Long-chain acyl-[acyl-carrier protein] [EC 6.2.1.20]. Catalysed by long-chain-fatty-acid--[acyl-carrier-protein] ligase (mbtM, K01909); acyl-[acyl-carrier-protein]-phospholipid O-acyltransferase / long-chain-fatty-acid--[acyl-carrier-protein] ligase (aas, K05939). Genes: E. coli aas.
- L-Palmitoylcarnitine => Palmitoyl-CoA. Reaction R01923: Palmitoyl-CoA + L-Carnitine <=> CoA + L-Palmitoylcarnitine [EC 2.3.1.21]. Catalysed by carnitine O-palmitoyltransferase 1, liver isoform (CPT1A, K08765); carnitine O-palmitoyltransferase 2 (CPT2, K08766); carnitine O-palmitoyltransferase 1, muscle isoform (CPT1B, K19523); carnitine O-palmitoyltransferase 1, brain isoform (CPT1C, K19524). Genes: human CPT1C, CPT1A, CPT1B, CPT2.
- Glutarate => Glutaryl-CoA. Reaction R02402: ATP + Glutarate + CoA <=> ADP + Orthophosphate + Glutaryl-CoA [EC 6.2.1.6]. Enzyme: glutarate---CoA ligase.
- Glutaryl-CoA => Crotonoyl-CoA. Reaction R02487: Glutaryl-CoA + FAD <=> FADH2 + Crotonoyl-CoA + CO2 [EC 1.3.8.6]. Catalysed by glutaryl-CoA dehydrogenase (GCDH, gcdH, K00252). Genes: human GCDH.
- 1-Hexadecanol <=> Hexadecanal. Reaction R02462: 1-Hexadecanol + NAD+ <=> Hexadecanal + NADH + H+ [EC 1.1.1.164, 1.1.1.192]. Enzyme: hexadecanol dehydrogenase.
- Hexadecanal <=> Hexadecanoic acid. Reaction R01704: Hexadecanal + NAD+ + H2O <=> Hexadecanoic acid + NADH + H+ [EC 1.2.1.48]. Enzyme: long-chain-aldehyde dehydrogenase.
- Reaction R04756: cis,cis-3,6-Dodecadienoyl-CoA <=> trans,cis-Lauro-2,6-dienoyl-CoA [EC 5.3.3.8]. Catalysed by 3-hydroxyacyl-CoA dehydrogenase / enoyl-CoA hydratase / 3-hydroxybutyryl-CoA epimerase / enoyl-CoA isomerase (fadB, K01825); enoyl-CoA hydratase / 3-hydroxyacyl-CoA dehydrogenase / 3,2-trans-enoyl-CoA isomerase (EHHADH, K07514); Delta3-Delta2-enoyl-CoA isomerase (ECI1_2, K07517); Delta3-Delta2-enoyl-CoA isomerase (ECI1, DCI, K13238); Delta3-Delta2-enoyl-CoA isomerase (ECI2, PECI, K13239); Delta3-Delta2-enoyl-CoA isomerase (ECI3, HCD1, K18880). Genes: human EHHADH, ECI1, ECI2; budding yeast ECI1; Arabidopsis ECI1, IBR10, HCD1; E. coli fadB.
- Primary alcohol <=> Aldehyde. Reaction R00623: Primary alcohol + NAD+ <=> Aldehyde + NADH + H+ [EC 1.1.1.1, 1.1.1.71]. Catalysed by alcohol dehydrogenase (ADH, K00001); S-(hydroxymethyl)glutathione dehydrogenase / alcohol dehydrogenase (frmA, ADH5, K00121); acetaldehyde dehydrogenase / alcohol dehydrogenase (adhE, K04072); alcohol dehydrogenase 1/7 (ADH1_7, K13951); alcohol dehydrogenase 6 (ADH6, K13952); alcohol dehydrogenase, propanol-preferring (adhP, K13953); alcohol dehydrogenase (yiaY, K13954); alcohol dehydrogenase 4 (ADH4, K13980); alcohol dehydrogenase class-P (ADH1, K18857). Genes: human ADH5, ADH1A, ADH1B, ADH1C, ADH7, ADH6, ADH4; budding yeast SFA1, ADH5, ADH3, ADH2, ADH1, ADH4; Arabidopsis AT1G32780, AT1G64710, AT5G24760, AT1G22430, AT1G22440, AT4G22110, AT5G42250, HOT5, ADH1; E. coli frmA, adhE, adhP, yiaY.
- Aldehyde <=> Fatty acid. Reaction R00631: Aldehyde + NAD+ + H2O <=> Fatty acid + NADH + H+ [EC 1.2.1.3, 1.2.1.5]. Catalysed by aldehyde dehydrogenase (NAD+) (ALDH, K00128); aldehyde dehydrogenase family 9 member A1 (ALDH9A1, K00149); aldehyde dehydrogenase family 7 member A1 (ALDH7A1, K14085). Genes: human ALDH2, ALDH1B1, ALDH3A2, ALDH9A1, ALDH7A1; budding yeast ALD5, HFD1, ALD3, ALD2, ALD4, ALD6; Arabidopsis ALDH2B7, ALDH3H1, ALDH2B4, ALDH22A1, ALDH3I1, ALDH3F1, ALDH7B4.
- Fatty acid => omega-Hydroxy fatty acid. Reaction R01347: Fatty acid + Oxygen + 2 Reduced rubredoxin + 2 H+ <=> omega-Hydroxy fatty acid + 2 Oxidized rubredoxin + H2O [EC 1.14.15.3]. Catalysed by alkane 1-monooxygenase (alkB1_2, alkM, K00496).
- Fatty acid => omega-Hydroxy fatty acid. Reaction R01348: Fatty acid + Oxygen + [Reduced NADPH---hemoprotein reductase] <=> omega-Hydroxy fatty acid + [Oxidized NADPH---hemoprotein reductase] + H2O [EC 1.14.14.177, 1.14.14.80]. Catalysed by long-chain fatty acid omega-monooxygenase (CYP2U1, K07422); long-chain fatty acid omega-monooxygenase (CYP4A, K07425); long-chain fatty acid omega-monooxygenase (CYP86A1, K15401); long-chain fatty acid omega-monooxygenase (CYP704B1, K20495); long-chain fatty acid omega-monooxygenase (CYP52M1, K22887). Genes: human CYP2U1, CYP4A11, CYP4A22; Arabidopsis CYP86A1, CYP704B1.
- Fatty acid => alpha-Hydroxy fatty acid. Reaction R04121: [Reduced NADPH---hemoprotein reductase] + Fatty acid + Oxygen <=> alpha-Hydroxy fatty acid + [Oxidized NADPH---hemoprotein reductase] + H2O [EC 1.14.14.1]. Catalysed by cytochrome P450 / NADPH-cytochrome P450 reductase (cypD_E, CYP102A, K14338).
- Aldehyde => Fatty acid. Reaction R10912: Aldehyde + Quinone + H2O <=> Fatty acid + Hydroquinone [EC 1.2.5.2]. Enzyme: 1.2.99.4 Transferred to.
- Primary alcohol => Aldehyde. Reaction R00639: Primary alcohol + Acceptor <=> Aldehyde + Reduced acceptor [EC 1.1.99.20]. Enzyme: alkan-1-ol dehydrogenase (acceptor).
- Oxidized rubredoxin => Reduced rubredoxin. Reaction R02000: 2 Reduced rubredoxin + NAD+ + H+ <=> 2 Oxidized rubredoxin + NADH [EC 1.18.1.1, 1.18.1.3, 1.18.1.4]. Catalysed by 3-phenylpropionate/trans-cinnamate dioxygenase ferredoxin reductase component (hcaD, K00529); rubredoxin---NAD(P)+ reductase (nroR, K00530); rubredoxin---NAD+ reductase (rubB, alkT, K05297); rubredoxin---NAD+ reductase (alkT, K21738); rubredoxin---NAD+ reductase (nroR, K22567). Genes: E. coli hcaD.
- Reduced rubredoxin <=> Oxidized rubredoxin. Reaction R02002: 2 Reduced rubredoxin + NADP+ + H+ <=> 2 Oxidized rubredoxin + NADPH [EC 1.18.1.4]. Catalysed by rubredoxin---NAD(P)+ reductase (nroR, K00530).
- Reduced rubredoxin + Alkane => Primary alcohol + Oxidized rubredoxin. Reaction R02281: Alkane + 2 Reduced rubredoxin + Oxygen + 2 H+ <=> 2 Oxidized rubredoxin + Primary alcohol + H2O [EC 1.14.15.3]. Catalysed by alkane 1-monooxygenase (alkB1_2, alkM, K00496).

## Other compounds on the map
- CoA (C00010)

## Modules
- beta-Oxidation, acyl-CoA synthesis (M00086)
- beta-Oxidation (M00087)

## Network elements (human)
- beta-Oxidation, acyl-CoA synthesis (N00765)
- beta-Oxidation (N00804)

## Related pathways
- Citrate cycle (TCA cycle) (map00020)
- Fatty acid biosynthesis (map00061)
- Fatty acid elongation (map00062)
- Glycerolipid metabolism (map00561)
- Glyoxylate and dicarboxylate metabolism (map00630)
- Butanoate metabolism (map00650)

## Cross-references
- GO: 0009062

## References
- Parekh VR et al. N-Alkane oxidation enzymes of a pseudomonad. Appl Environ Microbiol 33:881-4 (1977) PMID:869535
